SynGO synapse annotation of Chrna5
GO-CAM causal activity model. Organism: Mus musculus.
Rationale: "Striatal synaptosomes from wild-type and α5 null mutant mice (n=3 each genotype) were assayed for α-CtxMII-resistant (α4β2*-nAChR) DA release by 5 s exposures to ACh (0.1-3,000 μM). The results of the biphasic curve fit indicate that α5 deletion results in a significant decrease in HS maximal release (P<0.05).". Experimental description: "Striatal synaptosomes from wild-type and α5 null mutant mice ..."

Annotated activities:
1. activity of Chrna5 [cell fractionation, knockout, radioisotope assay: PMID 19693710]
   part of: presynaptic modulation of chemical synaptic transmission (occurs in dopaminergic synapse (part of striatum)) [PMID 19693710]

Gene products: Chrna5